Organism: Porphyromonas gingivalis (strain ATCC 33277 / DSM 20709 / CIP 103683 / JCM 12257 / NCTC 11834 / 2561)

Member: 7-cyano-7-deazaguanine synthase, gene queC (PGN_1098), UniProt B2RJS2, EC 6.3.4.20
  7-carboxy-7-carbaguanine + NH4(+) + 2 ATP => 7-cyano-7-carbaguanine + 2 AMP + 2 diphosphate + 2 H(+) [RHEA:27982]
  7-carboxy-7-carbaguanine + ATP + H(+) => 7-carboxyadenylyl-7-carbaguanine + diphosphate [RHEA:85175]
  7-carboxyadenylyl-7-carbaguanine + NH4(+) => 7-amido-7-carbaguanine + AMP + 2 H(+) [RHEA:85179]
  7-amido-7-carbaguanine + ATP => 7-iminomethyladenylyl-7-carbaguanine + diphosphate [RHEA:85183]
  7-iminomethyladenylyl-7-carbaguanine => 7-cyano-7-carbaguanine + AMP + H(+) [RHEA:85187]
  Cofactors: Zn(2+)
  Function: Catalyzes the ATP-dependent conversion of 7-carboxy-7-deazaguanine (CDG) to 7-cyano-7-deazaguanine (preQ(0)).
  Evidence for the pathway: by sequence model

Pathway: 7-cyano-7-deazaguanine biosynthesis (purine metabolism) in Porphyromonas gingivalis (strain ATCC 33277 / DSM 20709 / CIP 103683 / JCM 12257 / NCTC 11834 / 2561).
